EC 1.10.2.1: L-ascorbate-cytochrome-b5 reductase (BRENDA)
Synonyms: ascorbate-cytochrome b5 reductase, ascorbate:ferricytochrome b5 oxidoreductase, cytochrome b558 ferric/cupric reductase